Target: CTSE
Organism: Homo sapiens
Identifier: P14091
Protein name: Cathepsin E

Regulation collected from pathway and interaction resources:
FOXO1 (Forkhead box protein O1) induces transcription of CTSE [TFactS; PMID 16492665]
NKX3-1 (Homeobox protein Nkx-3.1) represses transcription of CTSE [GOA; PMID 19597465]
SP1 (Transcription factor Sp1) induces transcription of CTSE [ExTRI, NTNU.Curated; PMID 22134960]
SPI1 (Transcription factor PU.1) induces transcription of CTSE [PAZAR, TFactS, DoRothEA confidence A; PMID 11322887]
Binding partners, no direction known: BAG6 [HPRD, SPIKE; PMID 16169070, 16713569]; CTSE [HINT, HPRD; PMID 15342244]; EMG1 [HPRD, SPIKE; PMID 16169070, 17145710]

Intercellular roles and location: intracellular, receptor